A mathematical model


Species
- AAD3: symbol species_0; initial 0; SGD S000000704
- CO2: symbol species_1; initial 0
- H+: symbol species_2; initial 0
- NADH: symbol species_3; initial 0; CHEBI:15846
- NADH: symbol species_4; initial 0; CHEBI:15846
- Benzyl alcohol: symbol species_5; initial 0; CHEBI:17987
- benzaldehyde: symbol species_6; initial 0; CHEBI:17169
- benzoate: symbol species_7; initial 0; CHEBI:30746
- O2: symbol species_8; initial 0
- AAD15: symbol species_9; initial 0; SGD S000005525
- e747e: symbol species_10; initial 0
- NAD: symbol species_11; initial 0
- H+: symbol species_12; initial 0
- AAD4: symbol species_13; initial 0; SGD S000002402
- a2d1d: symbol species_14; initial 0
- H2O: symbol species_15; initial 0
- AAD10: symbol species_16; initial 0; SGD S000003916
- NAD: symbol species_17; initial 0
- NAD(P)(+): symbol species_18; initial 0
- AAD6: symbol species_19; initial 0; SGD S000001838
- dc460: symbol species_20; initial 0
- db909: symbol species_21; initial 0
- af786: symbol species_22; initial 0
- NADPH: symbol species_23; initial 0; cas 53-57-6
- H2O: symbol species_24; initial 0
- catechol: symbol species_25; initial 0; CHEBI:18135
- b1454: symbol species_26; initial 0
- O2: symbol species_27; initial 0
- H+: symbol species_28; initial 0
- fcf9b: symbol species_29; initial 0
- NADP: symbol species_30; initial 0
- cis-1,2-Dihydroxybenzoate: symbol species_31; initial 0
- Toluene: symbol species_32; initial 0
- NADH: symbol species_33; initial 0; CHEBI:15846
- NAD(P)H: symbol species_34; initial 0
- AAD14: symbol species_35; initial 0; SGD S000005275

Reactions
1. id450c1a54 (biochemical reaction): Benzyl alcohol => benzaldehyde
2. ide198648 (biochemical reaction): cis-1,2-Dihydroxybenzoate => catechol
3. id74abdfe4 (biochemical reaction): benzoate => cis-1,2-Dihydroxybenzoate
4. id3043f631 (biochemical reaction): Toluene => Benzyl alcohol
5. idc1e20176 (biochemical reaction): benzaldehyde => benzoate

This is WP60 (SBML model, repository egonw/xenobiotic-metabolism).



Based on http://pathway.yeastgenome.org/biocyc/ Metabolic Process
[ARROW:idba53eb25] Interaction is not connected [ARROW:idfeaa5475] Interaction is not connected [ARROW:idfef4e556] Interaction is not connected [ARROW:idb7dbc2dc] Interaction is not connected [ARROW:iddcf76985] Interaction is not connected